Candidate Homo sapiens genes, from OCR of the figure and alias matching: DKK1, APC, GSK3B, CTNNB1, CDH1, CAT

Caption: Canonical Wnt signaling manipulation during Rickettsia spp. infection of endothelium. R. rickettsii (Rr) infection of endothelial cells induces breakdown of adherens junctions and accumulation of cytoplasmic β-catenin which may drive pathway activity (left). R. conorii (Rc) infection leads to a suppression of secreted Wnt antagonist DKK1, which may facilitate activation of Wnt signaling to induce an anti-inflammatory environment during infection. IL-6 and IL-8 secretion are suppressed during infection in a DKK1-dependent manner.
Paper: Bacterial Manipulation of Wnt Signaling: A Host-Pathogen Tug-of-Wnt. Madison R. Rogan, et al. Front Immunol. 2019;10:2390. PMC6811524, F4
Pathway figure: Canonical Wnt signaling manipulation during Rickettsia spp
